Target: CNRIP1
Organism: Homo sapiens
Identifier: Q96F85
Protein name: CB1 cannabinoid receptor-interacting protein 1

Regulation collected from pathway and interaction resources:
- E2F4 (Transcription factor E2F4) regulates transcription of CNRIP1 [HTRIdb; PMID 17531812]

Intercellular roles and location: intracellular, transmembrane